MNXR104825: Thiamine-triphosphatase

Reaction: thiamine triphosphate + H2O = H(+) + thiamine diphosphate + phosphate
Mass and charge balanced.
EC numbers: 3.6.1.28 (thiamine-triphosphatase)

The same reaction in each source database:
- BiGG THMTP (Thiamine-triphosphatase): H+ + Phosphate + Thiamine diphosphate = H2O H2O + Thiamin triphosphate C12H16N4O10P3S
- BiGG TMTP_h (Thiamine-triphosphatase): H+ + Phosphate + Thiamine diphosphate = H2O H2O + Thiamin triphosphate C12H16N4O10P3S
- KEGG R00618 (thiamin-triphosphate phosphohydrolase): Thiamin triphosphate + H2O <=> Thiamin diphosphate + Orthophosphate
- MetaCyc THIAMIN-TRIPHOSPHATASE-RXN: H2O + thiamine triphosphate => H+ + phosphate + thiamine diphosphate
- Rhea 11744: thiamine triphosphate + H2O = thiamine diphosphate + phosphate + H(+)
- SABIO-RK 1008: H2O + Thiamine triphosphate = Phosphate + Thiamine diphosphate
- ModelSEED rxn00439 (Thiamin-triphosphate phosphohydrolase; R00618; thiamine-triphosphatase; thiamine-triphosphate phosphohydrolase): H2O + Thiamin triphosphate = Phosphate + TPP + H+
- ModelSEED rxn32612 (Thiamin-triphosphate phosphohydrolase; rxn587_g; thiamine-triphosphatase; thiamine-triphosphate phosphohydrolase): H2O + Thiamin triphosphate = Phosphate + TPP + H+
- ModelSEED rxn32616 (Thiamin-triphosphate phosphohydrolase; rxn587_m; thiamine-triphosphatase; thiamine-triphosphate phosphohydrolase): H2O + Thiamin triphosphate = Phosphate + TPP + H+
- VMH THMTP: Water + thiamine(1+) triphosphate(4-) => h + hydrogenphosphate + Thiamine diphosphate
